A compound

Properties
* Formula: C20H30O4
* Exact mass: 334.2144
* Mol weight: 334.45

Classification
* Phytochemical compounds > Terpenoids > Sesquiterpenoids (C15) > Farnesenes

This compound is 17-Oxogrindelic acid.
KEGG compound C09150

Cross-references
* CAS: 151625-35-3
* PubChem: 11342
* KNApSAcK: C00003462
* NIKKAJI: J2.768.785G
